Relations of Homo sapiens TNNT1 in Comparative Toxicogenomics Database, through Pathway Commons
This database curates links between chemicals and genes. Its gene-to-gene pairs are inferred by rule, often only because both genes are linked to the same chemical, so the cited papers may not show a direct effect.

TNNT1 has its expression controlled by NOG [PMID 27188386]; TGFB1 [PMID 30165855].
TNNT1 is affected by 17beta-estradiol [PMID 30165855]; 5-aza-2'-deoxycytidine [PMID 17145863]; 5-fluorouracil [PMID 15352031]; 5-methyl-4-oxido-2-pyrazin-4-iumcarboxylic acid [PMID 25352640]; CGP 52608 [PMID 28238834]; Cannabidivarin [PMID 30074247]; Lactic Acid [PMID 30851411]; N-nitrosodiethylamine [PMID 20360939, 21527772]; aflatoxin B1 [PMID 30157460]; all-trans-retinoic acid [PMID 16283617, 21934132, 23724009]; amiodarone [PMID 19774075]; arsenite(3-) [PMID 23974009]; benzo[a]pyrene [PMID 27901495]; bisphenol A [PMID 31601247]; calcitriol [PMID 26485663]; cannabidiol [PMID 30074247]; carbamazepine [PMID 25979313]; cisplatin [PMID 27392435]; cobalt dichloride [PMID 19376846]; daunorubicin [PMID 26537877, 28940058]; dorsomorphin [PMID 27188386]; doxorubicin [PMID 26537877, 28940058, 29803840, 30031762]; entinostat [PMID 27188386]; fulvestrant [PMID 31601247]; genistein [PMID 19371625, 32186404].
TNNT1 is affected by hydrogen peroxide [PMID 20044591]; lithium chloride [PMID 23527032]; methylmercury chloride [PMID 23179753, 27188386, 28001369]; mitoxantrone [PMID 26537877, 28940058]; pentanal [PMID 26079696]; phenylmercury acetate [PMID 26272509, 27188386]; sodium arsenite [PMID 29301061]; sunitinib [PMID 31533062]; temozolomide [PMID 31758290]; tert-butyl hydroperoxide [PMID 15336504]; trichostatin A [PMID 26705709]; triclosan [PMID 28940058, 30510588]; valproic acid [PMID 25979313, 27188386, 29154799]; zearalenone [PMID 19371625].
TNNT1 is in a complex with RORA.